MNXR175716: R543-RXN.c

Reaction: NADH (MNXM10) + (1R,4R)-bornane-2,5-dione (MNXM1363755) + H(+) (MNXM1) + O2 (MNXM735438) = (1R,4R)-5-oxo-1,2-campholide (MNXM1371518) + NAD(+) (MNXM8) + H2O (WATER)
Mass and charge balanced.
Compounds:
- NADH (MNXM10; chebi:57945), C21H27N7O14P2, charge -2, SMILES NC(=O)C1=CN([C@@H]2O[C@H](COP(=O)([O-])OP(=O)([O-])OC[C@H]3O[C@@H](N4C=NC5=C4N=CN=C5N)[C@H](O)[C@@H]3O)[C@@H](O)[C@H]2O)C=CC1
- (1R,4R)-bornane-2,5-dione (MNXM1363755; chebi:15392), C10H14O2, charge 0, SMILES CC1(C)[C@H]2CC(=O)[C@]1(C)CC2=O
- H(+) (MNXM1; mnx:PROTON), H, charge 1, SMILES [H+]
- O2 (MNXM735438; chebi:15379), O2, charge 0, SMILES O=O
- (1R,4R)-5-oxo-1,2-campholide (MNXM1371518; chebi:18130), C10H14O3, charge 0, SMILES CC1(C)[C@H]2CC(=O)O[C@]1(C)CC2=O
- NAD(+) (MNXM8; chebi:57540), C21H26N7O14P2, charge -1, SMILES NC(=O)C1=CC=C[N+]([C@@H]2O[C@H](COP(=O)([O-])OP(=O)([O-])OC[C@H]3O[C@@H](N4C=NC5=C4N=CN=C5N)[C@H](O)[C@@H]3O)[C@@H](O)[C@H]2O)=C1
- H2O (WATER; mnx:WATER), H2O, charge 0, SMILES [H]O[H]
EC numbers: 1.14.13.-; 1.14.13.162 (Transferred entry: 1.14.14.108)

The same reaction in each source database:
- ModelSEED rxn20739 (R543-RXN.c; (+)-bornane-2,5-dione,NADH:oxygen oxidoreductase (1,2-lactonizing)): NADH + O2 + H+ + 2,5-Diketocamphane = H2O + NAD + 5-Oxo-1,2-campholide
